Organism: Pseudomonas aeruginosa PAO1
Location: Cytoplasmic
General function: metabolic process
Specific function: methyltransferase activity

## Gene Ontology
Function: methyltransferase activity
Process: metabolic process

Protein: phospholipid methyltransferase (pmtA, PA0798)